Regulator: RNF185
Type: protein
Organism: Homo sapiens
Identifier: Q96GF1
Protein name: E3 ubiquitin-protein ligase RNF185

Targets:
RNF185 up-regulates the activity of BNIP1 by polyubiquitination. PMID 21931693
RNF185 destabilizes DVL2 by polyubiquitination. PMID 24727453